Pathway figure: Biological processes known to be stimulated in an AHR-dependent and/or AHR-independent manner by the tryptophan photoproduct FICZ
Paper: The tryptophan photoproduct 6-formylindolo[3,2-b]carbazole helps genes jump. Agneta Rannug. Proc Natl Acad Sci U S A. 2010 Oct 26;107(43):18239-18240. PMC2972986, F1
Candidate Homo sapiens genes, from OCR of the figure and alias matching: AHR, ARNT, CYP1A1

Caption: Biological processes known to be stimulated in an AHR-dependent and/or AHR-independent manner by the tryptophan photoproduct FICZ. (A) FICZ acts as an agonist of AHR, thereby stimulating the canonical AHR-ARNT signaling pathway that leads to rapid and transient enhancement of the transcription of various sets of genes in different types of cells (, , , , , ). (B) In murine T cells stimulated by IL-27, FICZ promotes the binding of AHR to c-Maf and, consequently, expression of IL-10 and IL-21 (). (C) FICZ activates human LXRα and LXRβ with EC50 values similar to those of endogenous activators of these same receptors, such as oxysterols (). (D) FICZ activates L1-RTP, as described by Okudaira et al. (). (E) Human cytochrome P450 enzymes CYP1A1, CYP1A2, and CYP1B1 convert FICZ to ring-hydroxylated metabolites that are further metabolized via sulfoconjugation ().
